Ether lipid metabolism (SABIO-RK pathway)
Class: Lipid Metabolism

1. H2O + 1-(1-Alkenyl)-sn-glycero-3-phosphocholine <-> Aldehyde + sn-Glycero-3-phosphocholine
   alkenylglycerophosphoethanolamine hydrolase (EC 3.3.2.2): Rattus norvegicus Tmem86b (B0BNF0)
2. Acyl-CoA + 1-(1-Alkenyl)-sn-glycero-3-phosphocholine <-> Coenzyme A + Plasmenylcholine
3. CDPcholine + 1-Alkenyl-2-acylglycerol <-> CMP + Plasmenylcholine
4. CDPcholine + 1-Alkyl-2-acylglycerol <-> CMP + 1-Radyl-2-acyl-sn-glycero-3-phosphocholine
5. Acetyl-CoA + 1-Organyl-2-lyso-sn-glycero-3-phosphocholine <-> Coenzyme A + 1-Alkyl-2-acetyl-sn-glycero-3-phosphocholine
6. Acyl-CoA + 1-(1-Alkenyl)-sn-glycero-3-phosphoethanolamine <-> Coenzyme A + O-1-Alk-1-enyl-2-acyl-sn-glycero-3-phosphoethanolamine
7. Acyl-CoA + 1-Alkyl-2-acetyl-sn-glycerol <-> Coenzyme A + 1-O-Alkyl-2-acetyl-3-acyl-sn-glycerol
8. Acyl-CoA + 1-Organyl-2-lyso-sn-glycero-3-phosphocholine <-> Coenzyme A + 1-Radyl-2-acyl-sn-glycero-3-phosphocholine
9. Acyl-CoA + 1-(1-Alkenyl)-sn-glycero-3-phosphate <-> Coenzyme A + 2-Acyl-1-(1-alkenyl)-sn-glycero-3-phosphate
10. O2 + Reduced acceptor + 1-Alkyl-2-acylglycerophosphoethanolamine <-> 2 H2O + Acceptor + O-1-Alk-1-enyl-2-acyl-sn-glycero-3-phosphoethanolamine
11. Choline + O-1-Alk-1-enyl-2-acyl-sn-glycero-3-phosphoethanolamine <-> Ethanolamine + Plasmenylcholine
12. ATP + 1-Alkyl-sn-glycerol <-> ADP + 1-Alkyl-sn-glycero-3-phosphate
13. Long-chain alcohol + Acylglycerone phosphate <-> Long-chain acid anion + O-Alkylglycerone phosphate
14. CDPethanolamine + 1-Alkyl-2-acylglycerol <-> CMP + 1-Alkyl-2-acylglycerophosphoethanolamine
15. H+ + NADPH + 1-O-Hexadecyl glycerone phosphate <-> NADP+ + 1-O-Hexadecyl-sn-glycerol 3-phosphate
   acylglycerone-phosphate reductase (EC 1.1.1.101): Cavia porcellus; Mus musculus; Rattus norvegicus
16. NADH + H+ + 1-O-Hexadecyl glycerone phosphate <-> NAD+ + 1-O-Hexadecyl-sn-glycerol 3-phosphate
   acylglycerone-phosphate reductase (EC 1.1.1.101): Cavia porcellus
17. CMP + O-1-Alk-1-enyl-2-acyl-sn-glycero-3-phosphoethanolamine <-> CDPethanolamine + 1-Alkenyl-2-acylglycerol
18. H2O + 1-Radyl-2-acyl-sn-glycero-3-phosphocholine <-> Carboxylate + 1-Organyl-2-lyso-sn-glycero-3-phosphocholine
19. H2O + 1-Alkyl-2-acetyl-sn-glycero-3-phosphocholine <-> Acetate + 1-Organyl-2-lyso-sn-glycero-3-phosphocholine
   1-alkyl-2-acetylglycerophosphocholine esterase (EC 3.1.1.47): Homo sapiens PLA2G7 (Q13093)
20. H2O + O-1-Alk-1-enyl-2-acyl-sn-glycero-3-phosphoethanolamine <-> Ethanolamine phosphate + 1-Alkenyl-2-acylglycerol
21. H2O + O-1-Alk-1-enyl-2-acyl-sn-glycero-3-phosphoethanolamine <-> Ethanolamine + 2-Acyl-1-(1-alkenyl)-sn-glycero-3-phosphate
22. H2O + O-1-Alk-1-enyl-2-acyl-sn-glycero-3-phosphoethanolamine <-> Carboxylate + 1-(1-Alkenyl)-sn-glycero-3-phosphoethanolamine
23. H2O + 2-Acyl-1-(1-alkenyl)-sn-glycero-3-phosphate <-> Phosphate + 1-Alkenyl-2-acylglycerol
24. NADP+ + 1-Alkyl-sn-glycero-3-phosphate <-> H+ + NADPH + O-Alkylglycerone phosphate
25. H2O + 1-(1-Alkenyl)-sn-glycero-3-phosphoethanolamine <-> Aldehyde + sn-Glycero 3-phosphoethanolamine
   alkenylglycerophosphoethanolamine hydrolase (EC 3.3.2.2): Rattus norvegicus Tmem86b (B0BNF0)
26. H2O + 1-(1-Alkenyl)-sn-glycero-3-phosphoethanolamine <-> Ethanolamine + 1-(1-Alkenyl)-sn-glycero-3-phosphate
27. H2O + 1-(1-Alkenyl)-sn-glycero-3-phosphoethanolamine <-> Ethanolamine phosphate + 1-(1-Alkenyl)-sn-glycerol